fucPIKUR
Escherichia coli K-12 MG1655, RegulonDB 14.5

Location: 2934235-2940099, forward strand
Promoter sequences: the transcription start is the capital letter

Genes in order:
1. fucP (b2801): L-fucose:H+ symporter
2. fucI (b2802): L-fucose isomerase
3. fucK (b2803): L-fuculokinase
4. fucU (b2804): L-fucose mutarotase
5. fucR (b2805): DNA-binding transcriptional activator FucR

Transcription units:
- fucR, from promoter fucRp. Weak evidence, PMID 16862137.
- fucU, from promoter fucUp (sigma70), start -51 from fucU, sequence ggtatggcgtaggggaatttaacagcccggaagaagcccgcgcacagattcattatcagtAccgttatttctacccgcaaa. Weak evidence, PMID 30536863.
- fucP, fucI, fucK, fucU, fucR, from promoter fucPp (sigma70), start -116 from fucP, sequence ctagctaataagtgtgaccgccgtcatattacagagcgttttttatttgaaaatgaatccAtgagttcatttcagacaggc; activated by CRP-cyclic-AMP, FucR-L-fuculose-1-phosphate, SrsR. Unrated evidence, PMID 2553671.
